A KEGG ortholog group

Functional classification
* KEGG Orthology (KO) > Brite Hierarchies > Protein families: genetic information processing > Transcription factors
* Transcription factors > Prokaryotic type > Helix-turn-helix > GntR family

The ortholog described above: GntR family transcriptional regulator, transcriptional activator for L-galactonate catabolism
KEGG ortholog K23015
Symbol: lgoR

Genes in model organisms
* Escherichia coli K-12 MG1655: lgoR

Cross-references
* COG: COG1802

References
* Reed JL et al. Systems approach to refining genome annotation. Proc Natl Acad Sci U S A 103:17480-4 (2006) PMID:17088549
